Organism: Escherichia coli O8 (strain IAI1)

Sub-pathway: GMP from XMP (L-Gln route)
Step 1 of 1: GMP synthase [glutamine-hydrolyzing], gene guaA (ECIAI1_2559), UniProt B7M7L1, EC 6.3.5.2
  XMP + L-glutamine + ATP + H2O = GMP + L-glutamate + AMP + diphosphate + 2 H(+) [RHEA:11680]
  Function: Catalyzes the synthesis of GMP from XMP.
  Evidence for the pathway: by sequence model

Pathway: GMP biosynthesis (purine metabolism) in Escherichia coli O8 (strain IAI1).
